Reaction: O2 + 3,4-Dihydroxyphenylacetate <-> 2-Hydroxy-5-carboxymethylmuconate semialdehyde (SABIO-RK)

Brevibacterium fuscum: 3,4-dihydroxyphenylacetate 2,3-dioxygenase (EC 1.13.11.15), Q45135. Source: Single-turnover kinetics of homoprotocatechuate 2,3-dioxygenase (PMID 15568806).
  3,4-Dihydroxyphenylacetate + O2 => 2-Hydroxy-5-carboxymethylmuconate semialdehyde; recombinant; pH 7.5, 4 °C; kcat 3.2 ± 0.2 s^-1
  3,4-Dihydroxyphenylacetate + O2 => 2-Hydroxy-5-carboxymethylmuconate semialdehyde; recombinant; pH 7.5, 22 °C; kcat 10 s^-1, Km(3,4-Dihydroxyphenylacetate) 2.5e-05 M